Curated chemical-gene interactions, Comparative Toxicogenomics Database
Organism: Gasterosteus aculeatus

The compound results in increased expression of mRNA:
- SPG1 (PMID 25171099)

Interactions in context:
- Anastrozole promotes the reaction [the compound results in increased expression of SPG1 mRNA] (PMID 25171099)
- Estradiol inhibits the reaction [the compound results in increased expression of SPG1 mRNA] (PMID 25171099)

Compound: Methyltestosterone (MeSH D008777)
